Compound: Bis(glycerophospho)-glycerol
KEGG compound C03853

Properties
* Formula: C9H22O13P2
* Exact mass: 400.0536
* Mol weight: 400.2107

Cross-references
* PubChem: 6590
* NIKKAJI: J2.751.212G
